L-lysine biosynthesis via DAP pathway in Shewanella sp. (strain MR-7)

Class: Amino-acid biosynthesis

Sub-pathway: (S)-tetrahydrodipicolinate from L-aspartate
Step 3 of 4: 4-hydroxy-tetrahydrodipicolinate synthase, gene dapA (Shewmr7_2412), UniProt Q0HU08, EC 4.3.3.7
  L-aspartate 4-semialdehyde + pyruvate = (2S,4S)-4-hydroxy-2,3,4,5-tetrahydrodipicolinate + H2O + H(+) [RHEA:34171]
  Location: Cytoplasm
  Evidence for the pathway: by sequence model
Step 4 of 4: 4-hydroxy-tetrahydrodipicolinate reductase, gene dapB (Shewmr7_1002), UniProt Q0HY04, EC 1.17.1.8
  (S)-2,3,4,5-tetrahydrodipicolinate + NAD(+) + H2O = (2S,4S)-4-hydroxy-2,3,4,5-tetrahydrodipicolinate + NADH + H(+) [RHEA:35323]
  (S)-2,3,4,5-tetrahydrodipicolinate + NADP(+) + H2O = (2S,4S)-4-hydroxy-2,3,4,5-tetrahydrodipicolinate + NADPH + H(+) [RHEA:35331]
  Location: Cytoplasm
  Function: Catalyzes the conversion of 4-hydroxy-tetrahydrodipicolinate (HTPA) to tetrahydrodipicolinate.
  Evidence for the pathway: by sequence model

Sub-pathway: LL-2,6-diaminopimelate from (S)-tetrahydrodipicolinate (succinylase route)
Step 1 of 3: 2,3,4,5-tetrahydropyridine-2,6-dicarboxylate N-succinyltransferase, gene dapD (Shewmr7_2711), UniProt Q0HT59, EC 2.3.1.117
  (S)-2,3,4,5-tetrahydrodipicolinate + succinyl-CoA + H2O = (S)-2-succinylamino-6-oxoheptanedioate + CoA [RHEA:17325]
  Location: Cytoplasm
  Evidence for the pathway: by sequence model
Step 3 of 3: Succinyl-diaminopimelate desuccinylase, gene dapE (Shewmr7_2121), UniProt Q0HUU6, EC 3.5.1.18
  N-succinyl-(2S,6S)-2,6-diaminopimelate + H2O = (2S,6S)-2,6-diaminopimelate + succinate [RHEA:22608]
  Cofactors: Zn(2+), Co(2+)
  Function: Catalyzes the hydrolysis of N-succinyl-L,L-diaminopimelic acid (SDAP), forming succinate and LL-2,6-diaminopimelate (DAP), an intermediate involved in the bacterial biosynthesis of lysine and meso-diaminopimelic acid, an essential component of bacterial cell walls.
  Evidence for the pathway: by sequence model

Sub-pathway: DL-2,6-diaminopimelate from LL-2,6-diaminopimelate
Step 1 of 1: Diaminopimelate epimerase, gene dapF (Shewmr7_3633), UniProt Q0HQJ2, EC 5.1.1.7
  (2S,6S)-2,6-diaminopimelate = meso-2,6-diaminopimelate [RHEA:15393]
  Location: Cytoplasm
  Function: Catalyzes the stereoinversion of LL-2,6-diaminopimelate (L,L-DAP) to meso-diaminopimelate (meso-DAP), a precursor of L-lysine and an essential component of the bacterial peptidoglycan.
  Evidence for the pathway: by sequence model
